Sigurdsson2010 - Genome-scale metabolic model of Mus Musculus (iMM1415) (BioModels MODEL1507180055)

Sigurdsson2010 - Genome-scale metabolic model of Mus Musculus (iMM1415)

This model is described in the article:

Sigurdsson MI, Jamshidi N, Steingrimsson E, Thiele I, Palsson BØ.
BMC Syst Biol 2010; 4: 140

Abstract:

BACKGROUND: Well-curated and validated network reconstructions are extremely valuable tools in systems biology. Detailed metabolic reconstructions of mammals have recently emerged, including human reconstructions. They raise the question if the various successful applications of microbial reconstructions can be replicated in complex organisms. RESULTS: We mapped the published, detailed reconstruction of human metabolism (Recon 1) to other mammals. By searching for genes homologous to Recon 1 genes within mammalian genomes, we were able to create draft metabolic reconstructions of five mammals, including the mouse. Each draft reconstruction was created in compartmentalized and non-compartmentalized version via two different approaches. Using gap-filling algorithms, we were able to produce all cellular components with three out of four versions of the mouse metabolic reconstruction. We finalized a functional model by iterative testing until it passed a predefined set of 260 validation tests. The reconstruction is the largest, most comprehensive mouse reconstruction to-date, accounting for 1,415 genes coding for 2,212 gene-associated reactions and 1,514 non-gene-associated reactions.We tested the mouse model for phenotype prediction capabilities. The majority of predicted essential genes were also essential in vivo. However, our non-tissue specific model was unable to predict gene essentiality for many of the metabolic genes shown to be essential in vivo. Our knockout simulation of the lipoprotein lipase gene correlated well with experimental results, suggesting that softer phenotypes can also be simulated. CONCLUSIONS: We have created a high-quality mouse genome-scale metabolic reconstruction, iMM1415 (Mus Musculus, 1415 genes). We demonstrate that the mouse model can be used to perform phenotype simulations, similar to models of microbe metabolism. Since the mouse is an important experimental organism, this model should become an essential tool for studying metabolic phenotypes in mice, including outcomes from drug screening.

To the extent possible under law, all copyright and related or neighbouring rights to this encoded model have been dedicated to the public domain worldwide. Please refer to CC0 Public Domain Dedication for more information.
Publication: A detailed genome-wide reconstruction of mouse metabolism based on human Recon 1. | Sigurdsson MI, Jamshidi N, Steingrimsson E, Thiele I, Palsson BØ | BMC systems biology , 0/ 2010 , Volume 4 , pages: 140 , PubMed ID: 20959003 | Department of Biochemistry and Molecular Biology, Faculty of Medicine, University of Iceland, Reykjavik, Iceland. | BACKGROUND: Well-curated and validated network reconstructions are extremely valuable tools in systems biology. Detailed metabolic reconstructions of mammals have recently emerged, including human reconstructions. They raise the question if the various successful applications of microbial reconstructions can be replicated in complex organisms. RESULTS: We mapped the published, detailed reconstruction of human metabolism (Recon 1) to other mammals. By searching for genes homologous to Recon 1 genes within mammalian genomes, we were able to create draft metabolic reconstructions of five mammals, including the mouse. Each draft reconstruction was created in compartmentalized and non-compartmentalized version via two different approaches. Using gap-filling algorithms, we were able to produce all cellular components with three out of four versions of the mouse metabolic reconstruction. We finalized a functional model by iterative testing until it passed a predefined set of 260 validation tests. The reconstruction is the largest, most comprehensive mouse reconstruction to-date, accounting for 1,415 genes coding for 2,212 gene-associated reactions and 1,514 non-gene-associated reactions.We tested the mouse model for phenotype prediction capabilities. The majority of predicted essential genes were also essential in vivo. However, our non-tissue specific model was unable to predict gene essentiality for many of the metabolic genes shown to be essential in vivo. Our knockout simulation of the lipoprotein lipase gene correlated well with experimental results, suggesting that softer phenotypes can also be simulated. CONCLUSIONS: We have created a high-quality mouse genome-scale metabolic reconstruction, iMM1415 (Mus Musculus, 1415 genes). We demonstrate that the mouse model can be used to perform phenotype simulations, similar to models of microbe metabolism. Since the mouse is an important experimental organism, this model should become an essential tool for studying metabolic phenotypes in mice, including outcomes from drug screening.

Format: SBML (L3V1)

Annotations: is; BioModels Database MODEL1507180055; hasProperty; Mathematical Modelling Ontology Constraint-based model